Relations of Homo sapiens MARCHF1 in Comparative Toxicogenomics Database, through Pathway Commons
This database curates links between chemicals and genes. Its gene-to-gene pairs are inferred by rule, often only because both genes are linked to the same chemical, so the cited papers may not show a direct effect.

MARCHF1 has its expression controlled by NOG [PMID 27188386].
MARCHF1 has its state changed by AQP7 [PMID 11972053, 32406909]; AQP9 [PMID 11972053, 19341753, 32406909]; AS3MT [PMID 28537708, 32406909]; CTSL [PMID 23968587, 32406909]; GSTO1 [PMID 16930657, 32406909]; PNP [PMID 12928150, 19248796, 32406909]; SLCO1B1 [PMID 16479312, 32406909].
MARCHF1 is affected by Aflatoxin B2 alpha [PMID 30157460]; Arsenic [PMID 25304211]; CGP 52608 [PMID 28238834]; Licochalcone B [PMID 33647349]; N-methyl-4-phenylpyridinium [PMID 24810058]; O-methyleugenol [PMID 32234424]; S-(1,2-dichlorovinyl)-L-cysteine [PMID 35811015]; aflatoxin B1 [PMID 22100608, 27153756, 30157460]; all-trans-retinoic acid [PMID 21934132]; arsenite(3-) [PMID 32406909]; benzo[a]pyrene [PMID 27901495, 30157460, 32234424]; benzo[e]pyrene [PMID 30157460]; bisphenol A [PMID 36232920]; calcitriol [PMID 16002434]; carbamazepine [PMID 25979313]; choline [PMID 17616785]; cisplatin [PMID 27392435]; cobalt dichloride [PMID 23052192]; dorsomorphin [PMID 27188386]; lipopolysaccharide [PMID 35811015]; methapyrilene [PMID 30157460]; methylmercury chloride [PMID 28001369]; nickel atom [PMID 24768652, 25583101]; p-chloromercuribenzoic acid [PMID 26272509, 27188386]; paracetamol [PMID 29067470].
MARCHF1 is affected by poly(amido amine) [PMID 23806026]; potassium chromate [PMID 22714537]; thimerosal [PMID 27188386]; valproic acid [PMID 25979313].
MARCHF1 is in a complex with G3BP1; RORA.